MNXR144545: Crotono-betaine ABC transport

Reaction: H(+) [side 1] + ADP [side 1] + Crotono-betaine [side 1] + phosphate [side 1] = ATP [side 1] + Crotono-betaine [side 2] + H2O [side 1]
Mass and charge balanced. Transport between compartments.
Compounds:
- H(+) (MNXM1; mnx:PROTON), H, charge 1, SMILES [H+]
- ADP (MNXM40333; chebi:456216), C10H12N5O10P2, charge -3, SMILES NC1=NC=NC2=C1N=CN2[C@@H]1O[C@H](COP(=O)([O-])OP(=O)([O-])[O-])[C@@H](O)[C@H]1O
- Crotono-betaine (MNXM724515; chebi:3926), C8H16NO, charge 1, SMILES C/C=C/C(=O)C[N+](C)(C)C
- phosphate (MNXM9; chebi:43474), HO4P, charge -2, SMILES [H]OP(=O)([O-])[O-]
- ATP (MNXM3; chebi:30616), C10H12N5O13P3, charge -4, SMILES NC1=NC=NC2=C1N=CN2[C@@H]1O[C@H](COP(=O)([O-])OP(=O)([O-])OP(=O)([O-])[O-])[C@@H](O)[C@H]1O
- H2O (WATER; mnx:WATER), H2O, charge 0, SMILES [H]O[H]

The same reaction in each source database:
- ModelSEED rxn05192 (Crotono-betaine ABC transport; CTBTabc; Crotonobetaine transport in via ABC system; crotonobetaine transport via ABC system): H2O [inside] + ATP [inside] + crotonobetaine [outside] = ADP [inside] + Phosphate [inside] + H+ [inside] + crotonobetaine [inside]
- ModelSEED rxn08268 (crotonobetaine transport via ABC system (periplasm); CTBTabcpp; Crotono-betaine ABC transport; Crotonobetaine transport in via ABC system; crotonobetaine transport via ABC system): H2O [inside] + ATP [inside] + crotonobetaine [outside] = ADP [inside] + Phosphate [inside] + H+ [inside] + crotonobetaine [inside]
